1-deoxy-D-xylulose 5-phosphate biosynthesis in Xanthomonas oryzae pv. oryzae (strain KACC10331 / KXO85)

Class: Metabolic intermediate biosynthesis

Sub-pathway: 1-deoxy-D-xylulose 5-phosphate from D-glyceraldehyde 3-phosphate and pyruvate
Step 1 of 1: 1-deoxy-D-xylulose-5-phosphate synthase, gene dxs (XOO2017), UniProt Q5H1A0, EC 2.2.1.7
  D-glyceraldehyde 3-phosphate + pyruvate + H(+) = 1-deoxy-D-xylulose 5-phosphate + CO2 [RHEA:12605]
  Cofactors: Mg(2+), thiamine diphosphate
  Function: Catalyzes the acyloin condensation reaction between C atoms 2 and 3 of pyruvate and glyceraldehyde 3-phosphate to yield 1-deoxy-D-xylulose-5-phosphate (DXP).
  Evidence for the pathway: by sequence model
